hsa-miR-4686
Mus musculus, miRTarBase

Content: experimentally tested microRNA to target interactions; genes are those of the organism named

Weak evidence from HITS-CLIP聽, PMID 24038734 (1):
Ankrd69
